Lipid IV(A) biosynthesis in Hydrogenovibrio crunogenus (strain DSM 25203 / XCL-2) (Thiomicrospira crunogena)

Class: Glycolipid biosynthesis

Sub-pathway: lipid IV(A) from (3R)-3-hydroxytetradecanoyl-[acyl-carrier-protein] and UDP-N-acetyl-alpha-D-glucosamine
Step 2 of 6: UDP-3-O-acyl-N-acetylglucosamine deacetylase, gene lpxC (Tcr_0588), UniProt Q31I39, EC 3.5.1.108
  a UDP-3-O-[(3R)-3-hydroxyacyl]-N-acetyl-alpha-D-glucosamine + H2O = a UDP-3-O-[(3R)-3-hydroxyacyl]-alpha-D-glucosamine + acetate [RHEA:67816]
  Cofactors: Zn(2+)
  Evidence for the pathway: by sequence model
Step 6 of 6: Tetraacyldisaccharide 4'-kinase, gene lpxK (Tcr_0958), UniProt Q31H20, EC 2.7.1.130
  a lipid A disaccharide + ATP = a lipid IVA + ADP + H(+) [RHEA:67840]
  Function: Transfers the gamma-phosphate of ATP to the 4'-position of a tetraacyldisaccharide 1-phosphate intermediate (termed DS-1-P) to form tetraacyldisaccharide 1,4'-bis-phosphate (lipid IVA).
  Evidence for the pathway: by sequence model
